# CDC25A
Type: protein
Organism: Homo sapiens
Identifier: P30304
Protein name: M-phase inducer phosphatase 1

Curated causal relations that act on it:
1. CDK1 (Cyclin-dependent kinase 1) up-regulates CDC25A by phosphorylation at Ser18 (RRLLFACsPPPASQP), Ser116 (PQKLLGCsPALKRSH); acting in CyclinB/CDK1.
  Evidence (PMID 12411508; Homo sapiens): Mitotic stabilization of cdc25a reflects its phosphorylation on ser17 and ser115 by cyclin b-cdk1, modifications required to uncouple cdc25a from its ubiquitin-proteasome-mediated turnover.
2. CyclinB/CDK1 (complex: CDK1, CCNB1) up-regulates CDC25A by phosphorylation at Ser116 (PQKLLGCsPALKRSH).
  Evidence (PMID 12411508; Homo sapiens): Mitotic stabilization of cdc25a reflects its phosphorylation on ser17 and ser115 by cyclin b-cdk1, modifications required to uncouple cdc25a from its ubiquitin-proteasome-mediated turnover.
3. E2F1 (Transcription factor E2F1) increases the expression of CDC25A by transcriptional regulation (indirect).
  Evidence (PMID 11154267; Homo sapiens, MCF-7 cell): Expression of Cdc25A is transcriptionally regulated by Myc and E2F-1 , both of which are expressed in MCF-7 cells in response to estrogen
4. MYC (Myc proto-oncogene protein) increases the expression of CDC25A by transcriptional regulation.
  Evidence (PMID 11154267; Homo sapiens): Expression of Cdc25A is transcriptionally regulated by Myc and E2F-1 , both of which are expressed in MCF-7 cells in response to estrogen
5. BTRC (F-box/WD repeat-containing protein 1A) up-regulates CDC25A by ubiquitination; acting in SCF-betaTRCP.
  Evidence (PMID 15340381; Homo sapiens): Scfb-trcp has recently been shown to degrade phosphorylated cdc25a in the s and g2 phases.
6. SCF-betaTRCP (complex: SKP1, CUL1, BTRC) up-regulates CDC25A by ubiquitination.
  Evidence (PMID 15340381; Homo sapiens): Scfb-trcp has recently been shown to degrade phosphorylated cdc25a in the s and g2 phases.
7. CDC14A (Dual specificity protein phosphatase CDC14A) down-regulates the activity of CDC25A by dephosphorylation (indirect).
  Evidence (PMID 20956543; Homo sapiens): Cdc14A inhibits Cdc25A and Cdc25B activity, the latter through direct binding and dephosphorylation ( ). Indeed, in vitro dephosphorylation of Cdk1-cyclin B1-phosphorylated Cdc25A by Cdc14A did not inhibit its catalytic activity (data not shown). Taken together, our results suggest that at the G2/M transition Cdc14A acts on an unknown protein, which in turn inhibits Cdc25A phosphatase activity.
8. ATR (Serine/threonine-protein kinase ATR) down-regulates the activity of CDC25A by phosphorylation.
  Evidence (PMID 29054375; Homo sapiens): ATR and CHK1 mediated loss of CDC25A activity suspends CDKs, such as CDK2, in an inactive phosphorylated state, blocking initiation of DNA replication origins. In the presence of replication stalling, activated CHK1 and ATR phosphorylates CDC25A and promotes its degradation.
9. CDK2 (Cyclin-dependent kinase 2) down-regulates CDC25A by phosphorylation at Ser263 (CKLFDSPsLCSSSTR).
  Evidence (PMID 17110335; Homo sapiens): We show here that dna-responsive checkpoints activate pp2a/b56delta phosphatase complexes to dephosphorylate cdc25 at a site distinct from ser287 (t138), the phosphorylation of which is required for 14-3-3 release.
10. CHEK1 (Serine/threonine-protein kinase Chk1) down-regulates CDC25A by phosphorylation at Ser178 (LFTQRQNsAPARMLS), Ser76 (SNLQRMGsSESTDSG), Ser279 (VLKRPERsQEESPPG), Ser293 (GSTKRRKsMSGASPK), Thr507 (KFRTKSRtWAGEKSK), Ser124 (PALKRSHsDSLDHDI).
  Evidence (PMID 20068082; Homo sapiens): The signal for ubiquitination after uv and ir exposure is created by phosphorylation of cdc25a mediated by chk1 and chk2, respectively. Chk1 is a major kinase phosphorylating cdc25a (ser76/124) and cdc25c (ser216). regulation;btrc(induces);14-3-3 beta(induces);apoptosis, altered;14-3-3 beta(induces);ccna1(disrupts);cdk2(disrupts);cdk1(disrupts);ccnb1(disrupts);
  Evidence (PMID 20068082; Homo sapiens): The signal for ubiquitination after uv and ir exposure is created by phosphorylation of cdc25a mediated by chk1 and chk2, respectively. Chk1 is a major kinase phosphorylating cdc25a (ser76/124) and cdc25c (ser216).
11. CHEK2 (Serine/threonine-protein kinase Chk2) destabilizes CDC25A by phosphorylation at Ser279 (VLKRPERsQEESPPG), Ser178 (LFTQRQNsAPARMLS), Ser124 (PALKRSHsDSLDHDI), Ser293 (GSTKRRKsMSGASPK).
  Evidence (PMID 12676583; Homo sapiens; Phosphorylation is the signal for ubiquitination): We show that ir-induced destruction of cdc25a requires both atm and the chk2-mediated phosphorylation of cdc25a on serine 123. the basal turnover of cdc25a operating in unperturbed s phase required chk1-dependent phosphorylation of serines 123, 178, 278, and 292. Ir-induced acceleration of cdc25a proteolysis correlated with increased phosphate incorporation into these residues generated by a combined action of chk1 and chk2 kinases.
  Evidence (PMID 14559997; Homo sapiens; Phosphorylation is the signal for ubiquitination): The order and fidelity of cell cycle events in mammals is intimately linked to the integrity of the Chk1 kinase-Cdc25A phosphatase pathway. Chk1 phosphorylation targets Cdc25A for destruction and, as shown here, inhibits interactions between Cdc25A and its mitotic substrate cyclin B1-Cdk1. Phosphorylation of Cdc25A on serine 178 and threonine 507 facilitates 14-3-3 binding, and Chk1 phosphorylates both residues in vitro.
  Evidence (PMID 11298456; Homo sapiens): We conclude that Chk2-dependent phosphorylation of Cdc25A on Ser 123 represents a critical step in promoting its rapid destruction in response to IR-induced DNA damage.
  Evidence (PMID 11298456; Homo sapiens; Phosphorylation is the signal for ubiquitination): We show that IR-induced destruction of Cdc25A requires both ATM and the Chk2-mediated phosphorylation of Cdc25A on serine 123.
12. CHEK2 (Serine/threonine-protein kinase Chk2) down-regulates the quantity of CDC25A by phosphorylation at Ser293 (GSTKRRKsMSGASPK), Ser178 (LFTQRQNsAPARMLS), Ser124 (PALKRSHsDSLDHDI), Ser279 (VLKRPERsQEESPPG).
  Evidence (PMID 12676583; Homo sapiens): Chk2 phosphorylates a subset of the Chk1-targeted sites of Cdc25A   Phosphorylation of serines 123, 178, 278, and 292 regulates both basal and IR-induced accelerated proteolysis of Cdc25A
13. CSNK1A1 (Casein kinase I isoform alpha) down-regulates CDC25A by phosphorylation at Ser79 (QRMGSSEsTDSGFCL), Ser82 (GSSESTDsGFCLDSP).
  Evidence (PMID 20348946; Homo sapiens): Here, we report that casein kinase 1 alpha (ck1alpha) phosphorylates cdc25a on both s79 and s82 in a hierarchical manner requiring prior phosphorylation of s76 by chk1 or gsk-3beta. This facilitates beta-trcp binding and ubiquitin-mediated proteolysis of cdc25a
14. CyclinD/CDK4 (complex: CDK4, CCND1) destabilizes CDC25A by phosphorylation at Ser88 (DSGFCLDsPGPLDSK), Ser40 (ASAAGGLsPVTNLTV).
  Evidence (PMID 28192398; Homo sapiens, A-431 cell): We demonstrate that CyclinD-CDK4/CDK6 complexes mediate the phosphorylation of CDC25A on Ser40 during G1 and that these complexes directly phosphorylate this residue in vitro. Importantly, we also find that CyclinD1-CDK4 decreases CDC25A stability in a ßTrCP-dependent manner and that Ser40 and Ser88 phosphorylations contribute to this regulation.
15. CyclinD3/CDK6 (complex: CCND3, CDK6) destabilizes CDC25A by phosphorylation at Ser88 (DSGFCLDsPGPLDSK), Ser40 (ASAAGGLsPVTNLTV).
  Evidence (PMID 28192398; Homo sapiens, A-431 cell): We demonstrate that CyclinD-CDK4/CDK6 complexes mediate the phosphorylation of CDC25A on Ser40 during G1 and that these complexes directly phosphorylate this residue in vitro. Importantly, we also find that CyclinD1-CDK4 decreases CDC25A stability in a ßTrCP-dependent manner and that Ser40 and Ser88 phosphorylations contribute to this regulation.
16. DYRK2 (Dual specificity tyrosine-phosphorylation-regulated kinase 2) destabilizes CDC25A by phosphorylation at Ser321 (QSLSLASsPKGTIEN), Ser156 (KKPVRPVsRGCLHSH), Ser107 (NPMRRIHsLPQKLLG), Ser320 (HQSLSLAsSPKGTIE), Ser88 (DSGFCLDsPGPLDSK), Ser185 (SAPARMLsSNERDSS), Ser18 (RRLLFACsPPPASQP).
  Evidence (PMID 34363019; Homo sapiens, HEK-293T cell): Here we describe a novel ubiquitin/proteasome-mediated pathway negatively regulating CDC25A stability, dependent on its phosphorylation by the serine/threonine kinase DYRK2. DYRK2 phosphorylates CDC25A on at least 7 residues, resulting in its degradation independent of the known CDC25A E3 ubiquitin ligases.
17. DYRK2 (Dual specificity tyrosine-phosphorylation-regulated kinase 2) down-regulates the quantity of CDC25A by phosphorylation at Ser283 (PERSQEEsPPGSTKR).
  Evidence (PMID 34363019; Homo sapiens): DYRK2 depletion by siRNA substantially increased CDC25A protein levels (Fig. 1C) and led to an extension of its half-life (Supplementary Fig. 1C). Phosphorylation of CDC25A on S283 by DYRK2 could suggest a role for DYRK2 complementary to the CDK/cyclin complexes' action during mitotic exit.
18. GSK3B (Glycogen synthase kinase-3 beta) represses the expression of CDC25A by phosphorylation at Ser76 (SNLQRMGsSESTDSG).
  Evidence (PMID 20348946; Homo sapiens, HeLa cell): Here, we report that casein kinase 1 alpha (ck1alpha) phosphorylates cdc25a on both s79 and s82 in a hierarchical manner requiring prior phosphorylation of s76 by chk1 or gsk-3beta. This facilitates beta-trcp binding and ubiquitin-mediated proteolysis of cdc25a
19. MAPKAPK2 (MAP kinase-activated protein kinase 2) down-regulates CDC25A by phosphorylation.
  Evidence (PMID 17292828; Homo sapiens): Mk2 was required for the degradation of cdc25a. Mk2 phosphorylates cdc25a in vitro. Phosphorylation of cdc25a in vivo has been shown to facilitate its ubiquitin-mediated proteolysis
20. NEK11 (Serine/threonine-protein kinase Nek11) down-regulates CDC25A by phosphorylation at Ser88 (DSGFCLDsPGPLDSK), Ser82 (GSSESTDsGFCLDSP).
  Evidence (PMID 19734889; Homo sapiens): Nek11 regulates cdc25a degradation and the ir-induced g2/m checkpointincubation of wild-type cdc25a with nek11 led to a marked increase in phosphorylation of ser 82 and 88 as detected with the phosphospecific antibody recognizing these sites
21. PIM2 (Serine/threonine-protein kinase pim-2) destabilizes CDC25A by phosphorylation.
  Evidence (PMID 22506047; Homo sapiens): The proteasome-dependent degradation of CDC25A, seen in this study upon PIM-2 over-expression, suggests that PIM-2 promotes CDC25A phosphorylation that triggers its ubiquitylation.
22. PLK3 (Serine/threonine-protein kinase PLK3) down-regulates CDC25A by phosphorylation at Thr80 (RMGSSEStDSGFCLD).
  Evidence (PMID 18167338; Homo sapiens): Here, we demonstrate that glycogen synthase kinase-3beta (gsk-3beta) phosphorylates cdc25a to promote its proteolysis in early cell-cycle phases. Phosphorylation by gsk-3beta requires priming of cdc25a, and this can be catalyzed by polo-like kinase 3 (plk-3)
23. RPS6K (protein family: RPS6KA5, RPS6KA4, RPS6KA3, RPS6KA2, RPS6KA1) down-regulates CDC25A by phosphorylation at Ser295 (TKRRKSMsGASPKES), Ser293 (GSTKRRKsMSGASPK).
  Evidence (PMID 23708659; Homo sapiens): Rsk promotes g2/m transition through activating phosphorylation of cdc25a and cdc25b rsk is likely to be more active in mitotic cells than in interphase cells, as evidenced by the phosphorylation status of t359/s363 in rsk. Together, these findings indicate that rsk promotes g2/m transition in mammalian cells through activating phosphorylation of cdc25a and cdc25b.
24. RPS6KA1 (Ribosomal protein S6 kinase alpha-1) down-regulates CDC25A by phosphorylation at Ser295 (TKRRKSMsGASPKES), Ser293 (GSTKRRKsMSGASPK).
  Evidence (PMID 23708659; Homo sapiens): Rsk promotes g2/m transition through activating phosphorylation of cdc25a and cdc25b rsk is likely to be more active in mitotic cells than in interphase cells, as evidenced by the phosphorylation status of t359/s363 in rsk. Together, these findings indicate that rsk promotes g2/m transition in mammalian cells through activating phosphorylation of cdc25a and cdc25b.
25. STK38 (Serine/threonine-protein kinase 38) down-regulates the quantity of CDC25A by phosphorylation at Ser76 (SNLQRMGsSESTDSG).
  Evidence (PMID 25936524; Homo sapiens): Here, we demonstrate that the depletion of serine-threonine kinase 38 (STK38) prevents the DNA-damage-induced degradation of CDC25A and subsequent G2 arrest, and that STK38 directly phosphorylates CDC25A at Ser-76, resulting in CDC25A's degradation.
26. SCF-betaTRCP (complex: SKP1, CUL1, BTRC) destabilizes CDC25A by polyubiquitination.
  Evidence (PMID 28192398; Homo sapiens, A-431 cell): We demonstrate that CyclinD-CDK4/CDK6 complexes mediate the phosphorylation of CDC25A on Ser40 during G1 and that these complexes directly phosphorylate this residue in vitro. Importantly, we also find that CyclinD1-CDK4 decreases CDC25A stability in a ßTrCP-dependent manner and that Ser40 and Ser88 phosphorylations contribute to this regulation.
27. SMAD3 (SMAD family member 3) represses the expression of CDC25A by transcriptional regulation (indirect).
  Evidence (PMID 22740686; Homo sapiens, T-lymphocyte): PD-1 also inhibited phosphorylation of the transcription factor Smad3, which increased its activity. These events induced additional inhibitory checkpoints in the cell cycle by increasing the abundance of the G(1) phase inhibitor p15(INK4) and repressing the Cdk-activating phosphatase Cdc25A
28. FZR1 (Fizzy-related protein homolog) destabilizes CDC25A by ubiquitination.
  Evidence (PMID 12234927; Homo sapiens, HeLa cell): We found that Cdc25 A degradation during mitotic exit and in early G(1) is mediated by the anaphase-promoting complex or cyclosome (APC/C)(Cdh1) ligase, and that a KEN-box motif in the N-terminus of the protein is required for its targeted degradation.